Organism: Methanococcoides burtonii (strain DSM 6242 / NBRC 107633 / OCM 468 / ACE-M)

Member: Bifunctional protein FolD, gene folD (Mbur_1814), UniProt Q12V26, EC 1.5.1.5, 3.5.4.9
  (6R)-5,10-methylene-5,6,7,8-tetrahydrofolate + NADP(+) = (6R)-5,10-methenyltetrahydrofolate + NADPH [RHEA:22812]
  (6R)-5,10-methenyltetrahydrofolate + H2O = (6R)-10-formyltetrahydrofolate + H(+) [RHEA:23700]
  Evidence for the pathway: by sequence model

Pathway: tetrahydrofolate interconversion (one-carbon metabolism) in Methanococcoides burtonii (strain DSM 6242 / NBRC 107633 / OCM 468 / ACE-M).
